SynGO synapse annotation of Ywhae
Organism: Rattus norvegicus
Type: Gene Ontology causal activity model
Rationale: From Results section: The 1.0/1.3 M sucrose interface consists primarily of synaptic plasma membranes with a portion of their postsynaptic membrane and postsynaptic density attached. (...) Using the anti-14-3-3 antiserum as a probe, the immunoreactivity was most concentrated in the M1.0 and synaptic plasma membrane fractions. To characterise further the location of the 14-3-3 in the synaptic membrane preparation, the iodonitrotetrazolium-treated membranes were extracted with 0.2% Triton X-100, and the Triton-soluble and -insoluble components were separated by centrifugation through a layer of 1 M sucrose. (...) The ß/ζ isoforms appeared to be quantitatively solubilised by the treatment, whereas the isoforms γ, ε, and η were present in each of the three fractions at similar concentrations . This suggests that some of the γ, ε, and η isoforms may be associated with postsynaptic densities. To investigate further the association of 14-3-3 isoforms with synapses, we isolated synaptosomes using the Percoll gradient procedure. (...) interface 3 contains many small but often slightly damaged synaptosomes as well as plasma membranes ; interface 4 is highly enriched in intact viable synaptosomes, most of which have attached postsynaptic membranes with postsynaptic densities; (...) The ß and ζ isoforms were not detectable in the membranes in fraction 4, whereas the γ and ε isoforms were present.. Experimental description: From methods section: Brains from adult Sprague-Dawley rats were subfractionated according to a slight modification of the method of Weinberger and Rostas (1986).

Annotated activities:
1. activity of Ywhae [cell fractionation, immunodetection assay, qualitative western immunoblotting: PMID 7964746]
   occurs in: synapse (part of brain) [PMID 7964746]

Gene products: Ywhae